Compound: Dihydroxyfumarate
KEGG compound C00975
Also called: Dihydroxyfumaric acid

[Properties]
- Formula: C4H4O6
- Exact mass: 148.0008
- Mol weight: 148.07

[Reactions]
- Hydroxypyruvate + CO2 <=> Dihydroxyfumarate (R01390)
- meso-Tartaric acid + NAD+ <=> Dihydroxyfumarate + NADH + H+ (R02544, EC 1.3.1.7)
- Dihydroxyfumarate <=> 2-Hydroxy-3-oxopropanoate + CO2 (R03127, EC 4.1.1.54)
- Dihydroxyfumarate <=> 2-Hydroxy-3-oxosuccinate (R03128)

[Pathways]
- Glyoxylate and dicarboxylate metabolism (map00630)
- Metabolic pathways (map01100)

[Cross-references]
- CAS: 133-38-0
- PubChem: 4224
- ChEBI: 17795 4593
- J-GLOBAL: J69.683H
